Reaction: Protein N-phosphohistidine + 2-Deoxyglucose <-> Protein histidine + 2-Deoxyglucose 6-phosphate (SABIO-RK)

Enterococcus faecalis: protein-Npi-phosphohistidine---D-glucose phosphotransferase (EC 2.7.1.199). Source: The bacterial phosphoenolpyruvate dependent phosphotransferase system (PTS): solubilisation and kinetic parameters of the glucose-specific membrane bound enzyme II component of Streptococcus faecalis (PMID 6769709).
  2-Deoxyglucose + Protein N-phosphohistidine => Protein histidine + 2-Deoxyglucose 6-phosphate; 25 °C; concentration(2-Deoxyglucose) 0.0014 M, Km(Protein N-phosphohistidine) 3.2e-06 M, concentration(Protein N-phosphohistidine) 1.77e-05 M, Km(2-Deoxyglucose) 4e-05 M
Salmonella typhimurium: protein-Npi-phosphohistidine---D-glucose phosphotransferase (EC 2.7.1.199).
  Protein N-phosphohistidine + 2-Deoxyglucose => 2-Deoxyglucose 6-phosphate + Protein histidine; pH 7.5; concentration(Protein N-phosphohistidine) 2.5e-05 M, Km(2-Deoxyglucose) 0.0002 M, concentration(2-Deoxyglucose) 0.01 M
  Protein N-phosphohistidine + 2-Deoxyglucose => Protein histidine + 2-Deoxyglucose 6-phosphate; pH 7.5; Km(2-Deoxyglucose) 0.0002 M